Pathway figure: Methionine cycle facilitates re-methylation of homocysteine to methionine via methionine synthase (MTR) and betaine-homocysteine S-methyltransferase (BHMT) enzymes
Paper: Interspecific Variation in One-Carbon Metabolism within the Ovarian Follicle, Oocyte, and Preimplantation Embryo: Consequences for Epigenetic Programming of DNA Methylation. Constance E. Clare, et al. Int J Mol Sci. 2021 Feb;22(4):1838. PMC7918761, Figure 1
Text mining of the figure suggests these Homo sapiens genes: MTR, MTRR, BHMT, GNMT, CBS, AHCY, CTH

Caption: The methionine cycle facilitates re-methylation of homocysteine to methionine via methionine synthase (MTR) and betaine-homocysteine S-methyltransferase (BHMT) enzymes. Methionine cycle enzymes (red boxes): AHCY; S-adenosyl-L-homocysteine hydrolase; BHMT, betaine-homocysteine S-methyltransferase; MTR, methionine synthase; MTRR, methionine synthase reductase; MATI/II/III, methionine adenosyltransferase; GNMT, glycine N-methyltransferase. Transsulfuration pathway enzymes (yellow boxes): CBS, cystathionine β-synthase; CTH, cystathionine γ-lyase. Enzyme cofactors: B6 (blue circle) and B12 (orange circle). Substrates: 5-mTHF, 5-methyltetrahydrofolate; Cth, cystathionine; Cys, cysteine; DMG, dimethylglycine; Gly, glycine; Hcy, homocysteine; Met, methionine; SAH, S-adenosylhomocysteine; SAM, S-adenosylmethionine; Sar, sarcosine; Ser, serine; THF, tetrahydrofolate; α-KB, α-ketobutyrate.
